References for The Leptospira Porin OmpL1 (LP-OmpL1) Family (TC 1.B.37)

Haake DA. and Matsunaga J. (2010). Leptospira: a spirochaete with a hybrid outer membrane. Mol Microbiol. 77(4):805-14.
Shang, E.S., M.M. Exner, T.A. Summers, C. Martinich, C.I. Champion, R.E. Hancock, and D.A. Haake. (1995). The rare outer membrane protein, OmpL1, of pathogenic Leptospira species is a heat-modifiable porin. Infect. Immun. 63: 3174-3181.